Organism: Escherichia coli K-12 MG1655
Location: Cell inner membrane; Multi-pass membrane protein
General function: Involved in nucleoside:sodium symporter activity
Specific function: Could be involved in pseudouridine transport

Metabolites
Pseudouridine

Gene Ontology
Component: cell part; membrane
Function: binding; nucleobase, nucleoside, nucleotide and nucleic acid transmembrane transporter activity; nucleoside binding; nucleoside transmembrane transporter activity; nucleoside:sodium symporter activity; substrate-specific transmembrane transporter activity; transmembrane transporter activity; transporter activity
Process: establishment of localization; transport

References
PMID 9278503, PMID 15919996, PMID 16738553

Protein: Putative pseudouridine transporter (psuT, b2164, UniProt P33024)